Phospholipase A2 group V (gene PLA2G5, UniProt P97391, HMDBP12809); also called PLA2-10, Phosphatidylcholine 2-acylhydrolase 5

Organism: Mus musculus
EC: 3.1.1.4
Specific function: Secretory calcium-dependent phospholipase A2 that primarily targets extracellular phospholipids. Hydrolyzes the ester bond of the fatty acyl group attached at sn-2 position of phospholipids (phospholipase A2 activity), preferentially releasing fatty acyl groups with a low degree of unsaturation such as oleoyl (C18:1) and linoleoyl (C18:2) groups (PubMed:14962950). Hydrolyzes low-density lipoprotein (LDL) phospholipids releasing unsaturated fatty acids that drive macrophage polarization toward an M2 phenotype (PubMed:14962950, PubMed:24910243). May act in an autocrine and paracrine manner. Contributes to lipid remodeling of cellular membranes at different subcellular locations and generation of lipid mediators involved in pathogen clearance. Cleaves sn-2 fatty acyl chains of cardiolipin, a major component of the inner membrane of mitochondria and bacterial membranes (By similarity). Promotes phagocytosis of bacteria in macrophages through production of lysophosphatidylethanolamines (By similarity). Displays bactericidal activity against Gram-positive bacteria by directly hydrolyzing the phospholipids of the bacterial membrane (PubMed:11694541, PubMed:16407308). Promotes phagocytosis and killing of ingested fungi likely through controlling phagosome-lysosome fusion and phagosome maturation (PubMed:19342668). Plays a role in biosynthesis of cysteinyl leukotrienes (CysLTs) in myeloid cells (By similarity). In eosinophils, triggers perinuclear arachidonate release and LTC4 synthesis in a PLA2G4A-independent way (By similarity). In neutrophils, amplifies CysLTs biosynthesis initiated by PLA2G4A (By similarity). Promotes immune complex clearance in macrophages via stimulating synthesis of CysLTs, which act through CYSLTR1 to trigger phagocytosis (PubMed:20432503). May regulate antigen processing in antigen-presenting cells (PubMed:20817863). In pulmonary macrophages regulates IL33 production required for activation of group 2 innate lymphoid cells (PubMed:29346348). May play a role in the biosynthesis of N-acyl ethanolamines that regulate energy metabolism. Hydrolyzes N-acyl phosphatidylethanolamines to N-acyl lysophosphatidylethanolamines, which are further cleaved by a lysophospholipase D to release N-acyl ethanolamines (By similarity).
Domains: Phospholip_A2_1 (PF00068)

Pathways:
alpha-Linolenic acid metabolism (map00592); Arachidonic acid metabolism (map00590); Ether lipid metabolism (map00565); Fat digestion and absorption (map04975); Glycerophospholipid metabolism (map00564); leukotriene B4 biosynthesis; leukotriene C4 biosynthesis; Linoleic acid metabolism (map00591); Pancreatic secretion (map04972); phospholipid metabolism; Ras signaling pathway (map04014); Vascular smooth muscle contraction (map04270)

Associated metabolites:
Cysteinyl

Gene Ontology:
Biological process: positive regulation of phagocytosis; phosphatidylcholine catabolic process; leukotriene biosynthetic process; low-density lipoprotein particle remodeling; regulation of macrophage activation; arachidonic acid secretion; positive regulation of macrophage derived foam cell differentiation; phagosome-lysosome fusion; positive regulation of antifungal innate immune response; positive regulation of immune complex clearance by monocytes and macrophages; positive regulation of opsonization; positive regulation of phagosome maturation; positive regulation of phospholipase activity; platelet activating factor biosynthetic process; positive regulation of ERK1 and ERK2 cascade; negative regulation of inflammatory response; fatty acid metabolic process; cardiolipin acyl-chain remodeling; phospholipid metabolic process
Cellular component: phagolysosome; recycling endosome; Golgi apparatus; cell surface; early phagosome; perinuclear region of cytoplasm; plasma membrane; extracellular region
Molecular function: heparin binding; phospholipase A2 activity; phospholipid binding; calcium ion binding; calcium-dependent phospholipase A2 activity; phospholipase A2 activity consuming 1,2-dioleoylphosphatidylethanolamine); calcium-independent phospholipase A2 activity; receptor binding; phospholipase A2 activity (consuming 1,2-dipalmitoylphosphatidylcholine)

References:
PMID 8838795, PMID 10531350, PMID 11694541, PMID 16407308, PMID 19342668, PMID 20432503, PMID 24910243, PMID 29346348